3-(4-t-butylphenyl)-N-(2,3-dihydrobenzo(b)(1,4)dioxin-6-yl)acrylamide
Rattus norvegicus, Comparative Toxicogenomics Database, MeSH C500530

Interactions in context:
- 3-(4-t-butylphenyl)-N-(2,3-dihydrobenzo(b)(1,4)dioxin-6-yl)acrylamide inhibits the reaction [Capsaicin results in increased secretion of CALCA protein] (PMID 15615864)
- 3-(4-t-butylphenyl)-N-(2,3-dihydrobenzo(b)(1,4)dioxin-6-yl)acrylamide analog binds to and results in decreased activity of TRPV1 protein (PMID 17585749)
- 3-(4-t-butylphenyl)-N-(2,3-dihydrobenzo(b)(1,4)dioxin-6-yl)acrylamide binds to and results in decreased activity of TRPV1 protein (PMID 16513770)
- 3-(4-t-butylphenyl)-N-(2,3-dihydrobenzo(b)(1,4)dioxin-6-yl)acrylamide inhibits the reaction [anandamide promotes the reaction [TRPV1 protein results in increased uptake of Calcium]] (PMID 15615864)
- 3-(4-t-butylphenyl)-N-(2,3-dihydrobenzo(b)(1,4)dioxin-6-yl)acrylamide inhibits the reaction [arachidonyl dopamine promotes the reaction [TRPV1 protein results in increased uptake of Calcium]] (PMID 15615864)
- 3-(4-t-butylphenyl)-N-(2,3-dihydrobenzo(b)(1,4)dioxin-6-yl)acrylamide inhibits the reaction [Capsaicin results in increased activity of TRPV1 protein] (PMID 15615864)
- 3-(4-t-butylphenyl)-N-(2,3-dihydrobenzo(b)(1,4)dioxin-6-yl)acrylamide inhibits the reaction [N-oleoyldopamine promotes the reaction [TRPV1 protein results in increased uptake of Calcium]] (PMID 15615864)
- 3-(4-t-butylphenyl)-N-(2,3-dihydrobenzo(b)(1,4)dioxin-6-yl)acrylamide inhibits the reaction [Protons results in increased activity of TRPV1 protein] (PMID 15615864)

Effects on cell and tissue processes:
- 3-(4-t-butylphenyl)-N-(2,3-dihydrobenzo(b)(1,4)dioxin-6-yl)acrylamide inhibits the reaction [cannabidiolic acid results in decreased behavioral response to pain], in Foot (PMID 30225659)
- 3-(4-t-butylphenyl)-N-(2,3-dihydrobenzo(b)(1,4)dioxin-6-yl)acrylamide inhibits the reaction [Capsaicin results in increased channel activity], in Ganglia, Neurons (PMID 20133428)
